Organism: Anaeromyxobacter dehalogenans (strain 2CP-C)

Sub-pathway: dUMP from dCTP (dUTP route)
Step 2 of 2: Deoxyuridine 5'-triphosphate nucleotidohydrolase, gene dut (Adeh_1108), UniProt Q2IQ00, EC 3.6.1.23
  dUTP + H2O = dUMP + diphosphate + H(+) [RHEA:10248]
  Cofactors: Mg(2+)
  Evidence for the pathway: by sequence model

Pathway: dUMP biosynthesis (pyrimidine metabolism) in Anaeromyxobacter dehalogenans (strain 2CP-C).
